# N(omega)-(ADP-D-ribosyl)-L-arginine
KEGG compound C01201
Also called: Nomega-(ADP-D-ribosyl)-L-arginine

Properties
  Formula: C21H35N9O15P2
  Exact mass: 715.1728
  Mol weight: 715.50

Reactions
  N(omega)-(ADP-D-ribosyl)-L-arginine + H2O <=> L-Arginine + ADP-ribose (R01886, EC 3.2.2.19)

Cross-references
  PubChem: 4426
  ChEBI: 15827
  PDB-CCD: F2R[PDBj]
  J-GLOBAL: J2.731.870C
